ALK (Homo sapiens): relations recorded in PhosphoSitePlus

ALK changes the state of ATIC [PMID 1374684, 1381348, 2466336, 2833705, 7543144, 7624799 and 125 more]; GRB2 [PMID 1374684, 1381348, 2466336, 2833705, 7543144, 7624799 and 144 more]; STAT3 [PMID 8626374, 9153303, 9305919, 9724754, 10521505, 10542198 and 404 more].
ALK controls phosphorylation of ATIC [PMID 16946300, 17360941, 18083107, 18845790, 20090780, 21253578 and 1 more]; CDK9 [PMID 36253486]; ELP3 [PMID 15592455, 18083107, 20090780, 21253578, 21403953, 21437283 and 6 more]; GRB2 [PMID 20554525, 20736484, 23438512, 24927040, 26103942, 33795832 and 2 more]; PBK [PMID 18180459, 20736484, 22461510, 23874979, 25159151, 27016416 and 4 more]; PTPN11 [PMID 8041791, 11684012, 12531430, 12721296, 15710330, 16094384 and 65 more]; SFPQ [PMID 17537995]; SRCIN1 [PMID 18180459, 20007894, 20736484, 21437283, 23312004, 23383002 and 6 more]; STAT3 [PMID 8626374, 9153303, 9305919, 9724754, 10521505, 10542198 and 402 more]; VASP [PMID 15592455, 16497976, 16946300, 17360941, 18083107, 18180459 and 25 more].